RNA Polymerase I:rRNATranscript:TTF-1:Sal Box Comp (RNA Polymerase I:rRNATranscript:TTF-1:Sal Box Complex [nucleoplasm])
Signalling relations curated in SPIKE. Organism: Homo sapiens.
Generated from Reactome RNA_Polymerase_I_rRNATranscript_TTF_1_Sal_Box_Complex__nucleoplasm_1

Complex with members: TTF1, RNA Polymerase I promoter escape complex